Organisms with evidence: Arabidopsis thaliana
Source: PlantCyc 17.0

Reactions in order:
1. an oxidized thioredoxin + NADPH + H+ => a reduced thioredoxin + NADP+ (EC 1.8.1.9)
   enzyme: thioredoxin-disulfide reductase [Arabidopsis thaliana], encoded by AT2G17420; evidence: PMID 15642341, 8308900. Note: The cytosolic and mitochondrial isoforms of thioredoxin disulfide reductase reduces thioredoxins by a NADPH-dependent process. The gene encoding the form A of those enzymes (NTRA) has been identified in Arabidopsis thaliana. NTRA is expressed in two splice variants, encoding both a mitochondrial and a cytosolic isoform. The results indicate that NTRA represents the major cytosolic form.
   enzyme: thioredoxin-disulfide reductase [Arabidopsis thaliana], encoded by AT2G41680
   enzyme: thioredoxin-disulfide reductase [Arabidopsis thaliana], gene not recorded; evidence: PMID 8308900, 15642341. Note: The cytosolic and mitochondrial isoforms of thioredoxin disulfide reductase reduces thioredoxins by a NADPH-dependent process. The cDNA encoding the form B of those enzymes (NTRB) has been identified in Arabidopsis thaliana. NTRB is expressed in two splice variants, the longer mRNA encoding a mitochondrial isoform and a shorter mRNA encoding a cytosolic isoform. The results indicate that NTRB represents the major mitochondrial form. The molecular function of the enzyme to act as a NADPH-dependent thioredoxin disulfide reductase has been confirmed by recombinant expression and characterization of the protein in E. coli.
   follows step 2
2. a reduced thioredoxin + an oxidized electron carrier => an oxidized thioredoxin + a reduced two electron carrier
   no enzyme is linked to this step in the database

Genes (2): AT2G17420, AT2G41680

The pathway described above is: thioredoxin pathway

Identifier: THIOREDOX-PWY
Pathway class: Reductant Biosynthesis
References: PMID 15012197, 15642341, 8308900, 15292215

Summary:
General background: Thioredoxins are ubiquitous small proteins, i.e. thiol:disulfide oxidoreductases, which contain a reactive disulfide bridge. Therefore reduced thioredoxins have the ability to regulate a vast number of physiological functions by reducing disulfide bridges on target proteins. The so oxidized thiredoxins are then reduced back by thioredoxin reductases; the cyclic process referred to as thioredoxin system [PMID 15012197]. Thioredoxins are found in different cellular components such as cytosol (TRXh), mitochondria and chloroplasts (TRXm, f, x and y). Those thioredoxins are reduced by different electron donor systems; the chloroplastic thioredoxins using ferredoxin and the cytosolic/mitochondrial thioredoxins NADPH as electron source [PMID 15642341]. About the pathway: Two genes (NTRA, NTRB) encoding cytosolic and mitochondrial isoforms of thioredoxin disulfide reductase have been identified and partially characterized in Arabidopsis thaliana [PMID 8308900]. Using knock-out mutants of Arabidopsis the two genes have been shown to both express two splice variants each, encoding for cytosolic and mitochondrial isoforms. The results indicate that NTRA codes mainly for the cytosolic isoform and NTRB represents the major mitochondrial form [PMID 8308900] [PMID 15642341]. Recently a third isoform NTRC has been identified in rice which counterpart in Arabidopsis thaliana appears to be involved in plant protection against oxidative stress [PMID 15292215].
